glycine cleavage complex

Organism: Mycoplasma genitalium G37
Source: MgenCyc 16.0

Identifier: GLYCLEAV_PWY
Pathway class: Pathway
